A compound

[Properties]
Formula: C21H34O4
Exact mass: 350.2457
Mol weight: 350.49

[Reactions]
this compound + NAD+ <=> 11beta,21-Dihydroxy-5beta-pregnane-3,20-dione + NADH + H+ (R04837, EC 1.1.1.50)
this compound + NADP+ <=> 11beta,21-Dihydroxy-5beta-pregnane-3,20-dione + NADPH + H+ (R04838, EC 1.1.1.50)
this compound + NADP+ <=> 3alpha,21-Dihydroxy-5beta-pregnane-11,20-dione + NADPH + H+ (R04840, EC 1.1.1.146)

[Pathways]
Steroid hormone biosynthesis (map00140)

[Classification]
Lipids > ST  Sterol lipids > ST02 Steroids > ST0203 C21 steroids (gluco/mineralocorticoids, progestogins) and derivatives

Name of this compound: Tetrahydrocorticosterone
KEGG compound C05476

[Cross-references]
CAS: 68-42-8
PubChem: 7836
LIPIDMAPS: LMST02030100
NIKKAJI: J4.858E
